Compound: dl-alpha-Tocopherol nicotinate
KEGG compound C12981
Also called: Tocopheryl nicotinate

[Properties]
* Formula: C35H53NO3
* Exact mass: 535.4025
* Mol weight: 535.80

[Pathways]
* Vitamin digestion and absorption (map04977)

[Comment]
* Same as: D01530

[Cross-references]
* CAS: 51898-34-1
* PubChem: 583370
* ChEBI: 32239
* J-GLOBAL: J299.341D
